Curated chemical-gene interactions, Comparative Toxicogenomics Database
Organism: Rattus norvegicus

The compound results in increased expression of protein:
- Ccne1, Cdkn1a, Cdkn2b, Tp53 (PMID 11513834)
- Atf5, Becn1 (PMID 33779329)

The compound results in decreased expression of protein:
- Ccna1, Ccna2, Ccnd2, Cdk1, Cdk2 (PMID 11513834)

The compound binds to protein:
- Afp (PMID 23013281)

Interactions in context:
- the compound inhibits the reaction [APP protein binds to APP protein] (PMID 17323972)
- the compound inhibits the reaction [Carbon Tetrachloride results in increased expression of ATF4 protein] (PMID 33779329)
- [Carbon Tetrachloride co-treated with the compound] results in increased expression of ATF5 protein (PMID 33779329)
- the compound inhibits the reaction [Carbon Tetrachloride results in increased expression of ATF6 protein] (PMID 33779329)
- [Carbon Tetrachloride co-treated with the compound] results in increased expression of ATF7 protein (PMID 33779329)
- [Carbon Tetrachloride co-treated with the compound] results in increased expression of BECN1 protein (PMID 33779329)
- the compound inhibits the reaction [TGFB1 protein results in increased expression of COL1A2 mRNA] (PMID 19474275)
- the compound inhibits the reaction [Carbon Tetrachloride results in increased expression of DDIT3 protein] (PMID 33779329)
- the compound inhibits the reaction [Carbon Tetrachloride results in increased expression of EIF2AK3 protein] (PMID 33779329)
- the compound inhibits the reaction [Carbon Tetrachloride results in increased expression of ERN1 protein] (PMID 33779329)
- the compound inhibits the reaction [Carbon Tetrachloride results in increased expression of HSPA5 protein] (PMID 33779329)
- [Carbon Tetrachloride co-treated with the compound] results in increased expression of PIK3C3 protein (PMID 33779329)
- the compound inhibits the reaction [Carbon Tetrachloride results in increased expression of XBP1 protein] (PMID 33779329)

Effects on cell and tissue processes:
- the compound results in increased autophagosome organization, in Hepatocytes (PMID 33779329)
- [Carbon Tetrachloride co-treated with the compound] results in increased autophagosome organization, in Hepatocytes (PMID 33779329)
- the compound inhibits the reaction [[ferrous chloride co-treated with Ascorbic Acid] results in increased lipid oxidation], in Brain, Subcellular Fractions (PMID 23238474)
- the compound inhibits the reaction [[[ferrous chloride co-treated with Ascorbic Acid] results in increased lipid oxidation] which results in increased abundance of Thiobarbituric Acid Reactive Substances], in Brain, Subcellular Fractions (PMID 23238474)
- the compound inhibits the reaction [Carbon Tetrachloride results in decreased mitochondrion organization], in Hepatocytes, Mitochondria (PMID 33779329)
- the compound results in decreased mitochondrion organization, in Hepatocytes, Mitochondria (PMID 33779329)
- the compound results in decreased mitotic G1 phase, in Heart, Endothelial Cells, Cells, Cultured (PMID 11513834)
- the compound results in decreased mitotic G2 phase, in Heart, Endothelial Cells, Cells, Cultured (PMID 11513834)
- the compound results in increased negative regulation of cell population proliferation, in Heart, Endothelial Cells, Cells, Cultured (PMID 11513834)
- the compound results in increased negative regulation of mitotic cell cycle, in Heart, Endothelial Cells, Cells, Cultured (PMID 11513834)
- the compound inhibits the reaction [[ferrous chloride co-treated with Ascorbic Acid] results in increased protein oxidation], in Brain, Subcellular Fractions (PMID 23238474)
- the compound affects regulation of cellular response to drug, in Microsomes, Liver (PMID 38401715)
- [the compound affects regulation of cellular response to drug] which results in decreased metabolism of Ticagrelor, in Microsomes, Liver (PMID 38401715)
- [[the compound affects regulation of cellular response to drug] which results in decreased metabolism of Ticagrelor] which results in decreased abundance of AR C124910XX, in Microsomes, Liver (PMID 38401715)
- the compound results in increased vacuole organization, in Hepatocytes (PMID 33779329)
- [Carbon Tetrachloride co-treated with the compound] results in increased vacuole organization, in Hepatocytes (PMID 33779329)

Compound: baicalein (MeSH C006680)
